One subsystem of Published model T_Maritima, a genome-scale metabolic model of Thermotoga maritima MSB8: 2 reactions and 2 genes.
The model file names no subsystems; reactions are grouped by the subsystem or pathway that their identifiers have in BiGG, VMH, KEGG or MetaCyc, so a group may be only a fragment of its pathway.

1. glycerate dehydrogenase
   H+ + Hydroxypyruvate + NADH ⇌ (R)-Glycerate + NAD+  (cytoplasm)
   Genes: TM_1401

2. Threonine Aldolase
   L-Threonine ⇌ Acetaldehyde + Glycine  (cytoplasm)
   Genes: TM_1744

Genes: TM_1401, TM_1744

Subsystem: Glycine, serine, alanine, and threonine metabolism